Regulon: MntR regulon
Organism: Roseiflexus castenholzii DSM 13941
Source: RegPrecise 3
Regulator type: Transcription factor
Regulation mode: repressor
Size: 5 genes in 2 operons
Method: comparative genomics reconstruction; positions are relative to the first gene's start codon
Biological process: Manganese homeostasis
Effector: Manganese ion, (Mn2+)
Regulator family: DtxR
Regulator locus tag: Rcas_3322
Regulog: MntR - Chloroflexia

Regulated operons:
Operon mntR
  Site: GTTTTAGGAATGCCTAAATA at -9 (score 5.8)
  mntR (Rcas_3322): Mn-dependent transcriptional regulator MntR, DtxR family
Operon mntA-mntB-mntC-mntD
  Site: ATTTTAGGATTTCCAAAATT at -55 (score 5.9)
  mntA (Rcas_1724): Manganese ABC transporter, periplasmic-binding protein
  mntB (Rcas_1723): Manganese ABC transporter, ATP-binding protein
  mntC (Rcas_1722): Manganese ABC transporter, inner membrane permease protein
  mntD (Rcas_1721): Manganese ABC transporter, inner membrane permease protein
